Prkd1 (protein kinase D1)
Homo sapiens, iPTMnet

Substrates (phosphorylation sites) (1):
- SNAI1 (snail family transcriptional repressor 1): S11 (RLIMS-P); PMID 22276203
